Furosemide
Xenopus laevis, Comparative Toxicogenomics Database, MeSH D005665

Furosemide results in decreased activity of protein:
- SLC12A6 (PMID 11443066)
